RNA-directed-RNA-polymerase (cpd28042) in ModelSEED biochemistry

Synonyms: an RNA-directed RNA polymerase

MetaCyc RNA-directed-RNA-polymerase

Formed in:
- Norovirus-ORF1 <=> 3C-like-protease + NTPase + Protein-p22 + Protein-p48 + RNA-directed-RNA-polymerase (rxn18130, EC 3.4.22.66)
- H2O + Norovirus-ORF1 <=> 3C-like-protease + NTPase + Protein-p22 + Protein-p48 + RNA-directed-RNA-polymerase (rxn46562, EC 3.4.22.66)